conserved hypothetical protein (PA1200)

Organism: Pseudomonas aeruginosa PAO1
Location: Cytoplasmic
Specific function: O-methyltransferase activity